iJN1463: TCA Cycle
Organism: Pseudomonas putida KT2440
20 reactions and 28 genes.

1. Phosphotransacetylase, EC 2.3.1.8
   Acetyl-CoA + Phosphate ⇌ Acetyl phosphate + CoA  (cytosol)
   Genes: pta

2. Aconitase (half-reaction A, Citrate hydro-lyase), EC 4.2.1.3
   Citrate ⇌ Cis-Aconitate + H2O  (cytosol)
   Genes: acnA-I or acnB

3. Aconitase (half-reaction B, Isocitrate hydro-lyase), EC 4.2.1.3
   Cis-Aconitate + H2O ⇌ Isocitrate  (cytosol)
   Genes: acnB or acnA-I

4. Isocitrate dehydrogenase (NADP), EC 1.1.1.42
   Isocitrate + NADP+ ⇌ 2-Oxoglutarate + CO2 + NADPH  (cytosol)
   Genes: idh or icd

5. 2-Oxogluterate dehydrogenase, EC 1.2.1.52, 2.3.1.61, 1.8.1.4, 1.2.4.2
   2-Oxoglutarate + CoA + NAD+ → CO2 + NADH + Succinyl-CoA  (cytosol)
   Genes: sucA and sucB and lpdG

6. Succinyl-CoA synthetase (ADP-forming), EC 6.2.1.5
   ATP + CoA + Succinate ⇌ ADP + Phosphate + Succinyl-CoA  (cytosol)
   Genes: sucC and sucD

7. Oxoglutarate dehydrogenase (dihydrolipoamide S-succinyltransferase), EC 2.3.1.61
   CoA + S Succinyldihydrolipoamide ⇌ Dihydrolipoamide + Succinyl-CoA  (cytosol)
   Genes: sucB

8. Pyruvate dehydrogenase (dihydrolipoamide dehydrogenase) reversible, EC 1.8.1.4
   Dihydrolipoamide + NAD+ ⇌ H+ + Lipoamide + NADH  (cytosol)
   Genes: lpd or lpdG

9. Oxoglutarate dehydrogenase (lipoamide), EC 1.2.4.2
   2-Oxoglutarate + H+ + Lipoamide ⇌ CO2 + S Succinyldihydrolipoamide  (cytosol)
   Genes: sucA

10. Oxoglutarate dehydrogenase (dihydrolipoamide S-succinyltransferase), EC 2.3.1.61
   CoA + S Succinyldihydrolipoamide → Dihydrolipoamide + Succinyl-CoA  (cytosol)
   Genes: sucB

11. Isocitrate lyase, EC 4.1.3.1
   Isocitrate → Glyoxylate + Succinate  (cytosol)
   Genes: aceA

12. Malate synthase, EC 2.3.3.9
   Acetyl-CoA + Glyoxylate + H2O → CoA + H+ + L-Malate  (cytosol)
   Genes: glcB

13. Fumarase, EC 4.2.1.2
   Fumarate + H2O ⇌ L-Malate  (cytosol)
   Genes: fumC-I or fumC-II or PP_0897

14. Malate dehydrogenase, EC 1.1.1.37, 1.1.1.299
   L-Malate + NAD+ ⇌ H+ + NADH + Oxaloacetate  (cytosol)
   Genes: mdh

15. Citrate synthase, EC 2.3.3.16, 2.3.3.1, 2.3.3.3
   Acetyl-CoA + H2O + Oxaloacetate → Citrate + CoA + H+  (cytosol)
   Genes: gltA

16. Malate dehydrogenase (ubiquinone 8 as acceptor)
   L-Malate + Ubiquinone-8 → Oxaloacetate + Ubiquinol-8  (cytosol)
   Genes: mqo-I or mqo-II or mqo-III

17. Malic enzyme (NADP), EC 1.1.1.40
   L-Malate + NADP+ → CO2 + NADPH + Pyruvate  (cytosol)
   Genes: maeB

18. Pyruvate carboxylase, EC 6.4.1.1
   ATP + Bicarbonate + Pyruvate → ADP + H+ + Oxaloacetate + Phosphate  (cytosol)
   Genes: pycA and pycB

19. (S)-Malate:(acceptor) oxidoreductase, EC 1.1.5.4
   FAD + L-Malate → FADH2 + Oxaloacetate  (cytosol)
   Genes: mqo-I or mqo-II or mqo-III

20. Succinate dehydrogenase (irreversible)
   Ubiquinone-8 + Succinate → Fumarate + Ubiquinol-8  (cytosol)
   Genes: sdhB and sdhA and sdhD and sdhC

Genes: acnA-I, acnB, gltA, fumC-I, fumC-II, PP_0897, idh, icd, aceA, glcB, mdh, mqo-I, mqo-II, mqo-III, maeB, pycA, pycB, lpd, lpdG, pta, sdhB, sdhA, sdhD, sdhC, sucC, sucD, sucB, sucA